Pathway figure: Heme metabolism
Paper: Heme Cytotoxicity and the Pathogenesis of Immune-Mediated Inflammatory Diseases. Rasmus Larsen, et al. Front Pharmacol. 2012;3:77. PMC3343703, F1
Possible Homo sapiens genes, matched automatically to the figure's text: FECH, CPP, UROD, CPO, UROS, MB, ALAD

Caption: Heme metabolism. Heme is synthesized from glycine and succinyl-CoA, through eight enzymatic steps that take place in the cytoplasm and the mitochondrion. Heme and heme precursors are transported between these compartments by ANT and Abcb6, respectively. In addition to the heme produced via this pathway, extracellular heme can be imported. Hemoproteins can be taken up and denatured in endosomes, liberating heme that can be transported to the cytoplasm via HRG-1, whereas cell-free heme is taken up by the cell membrane-associated HCP1. Cytoplasmic heme can be scavenged by PRX1, which neutralizes its pro-oxidant effects. Excess heme can be exported via FLVCR and Bcrp/Abcg2 or catabolized by HO-1/2 into equimolar amounts of BV, CO and free Fe. BV can be converted into BR by BVR while labile cellular Fe induces the expression of FtH that scavenges excess cellular Fe. Abbreviations: Abcb6, ATP-binding cassette b6; ALA, δ-aminolevulinic acid; ALAD, ALA dehydratase; ALAS, ALA synthase; ANT, adenine-nucleotide translocator; Bcrp/Abcg2, breast cancer resistance protein/ATP-binding cassette g2; BR: bilirubin; BV, biliverdin; BVR, BV reductase; CO, carbon monoxide; CPP, coproporphyrinogen; CPO, CPP oxidase; Fe, iron; FECH, ferrochelatase; FLVCR, feline leukemic virus receptor; Fth, ferritin; HCP1, heme carrier protein-1; HMB, hydroxymethylbilane; HO, heme oxygenase; HRG-1, heme responsive gene-1; PBG, porphobilinogen; PBGD, PBG deaminase; PP IX, protoporphyrin IX; PPO, protoporphyrinogen oxidase; PRX1, peroxiredoxin-1; URO, uroporphyrinogen; UROD, URO decarboxylase; UROS, URO III synthase.
